A drug

## Properties
Formula: C10H12O2
Exact mass: 164.0837
Mol weight: 164.20

## Efficacy
Antibacterial

This drug is Hinokitiol.
KEGG drug D04876

## Classification
Classification of Japanese OTC drugs > Agents for integumentary system > 58 Ringworm drugs
Classification of Japanese OTC drugs > Agents for integumentary system > 60 Hair remedies (incl. hair growth, hair tonic, anti-dandruff, and antipruritic)
Classification of Japanese OTC drugs > Agents for dental and stomatological use > 75 Toothache and pyorrhea remedies
Risk category of Japanese OTC drugs > Third-class OTC drugs > Inorganic and organic chemicals > Hinokitiol

## Comment
Component of Hinoporon (TN)
Same as: C09904
Product (mixture): D04879<JP>

## Cross-references
CAS: 499-44-5
PubChem: 17398206
ChEBI: 10447
LigandBox: D04876
NIKKAJI: J6.176J
